Possible Homo sapiens genes, matched automatically to the figure's text: TRAF6, JUN, RHOA

Caption: Schematic diagram of p75NTR-mediated signal transduction pathways. P75NTR interacts with proteins, including TRAF6, RhoA, NRAGE (neurotrophin receptor-interacting MAGE homologue), SC-1, and NRIF, and regulates gene expression, the cell cycle, apoptosis, mitogenic responses, and growth cone motility. Binding of neurotrophins to p75NTR has also been shown to activate the Jun kinase pathway, which can be inhibited by activation of the Ras-phosphatidylinositol-3-kinase (PI3K) pathway by Trk receptors. Similar to , adaptor proteins are red, kinase green, small G proteins blue, and transcription factors brown. (See text for abbreviations.)
Paper: Neurotrophins: Roles in Neuronal Development and Function. Eric J Huang, et al. Annu Rev Neurosci. ;24:677-736. PMC2758233, F2
Pathway figure: P75NTR-mediated signal transduction pathways
